Candidate Homo sapiens genes, from OCR of the figure and alias matching: MUC7

Caption: Biosynthetic pathway in S. avermitilis SUKA16 carrying pKU460::rpsJp–sav3032–sav3031 from farnesyl diphosphate to albaflavenone (3) and proposed mechanism of formation of 4β,5β‐epoxy‐2‐epi‐zizaan‐6β‐ol (5). Abbreviations are as follows: IPP, isopentenyl diphosphate; DMAPP, dimethylallyl diphosphate; MEP, 2‐C‐methylerythritol‐4‐phosphate.
Paper: Characterization of a silent sesquiterpenoid biosynthetic pathway in Streptomyces avermitilis controlling epi‐isozizaene albaflavenone biosynthesis and isolation of a new oxidized epi‐isozizaene metabolite . Satoshi Takamatsu, et al. Microb Biotechnol. 2011 Mar;4(2):184-191. PMC3711710, Figure 4
Pathway figure: Biosynthetic pathway in S
